Target: CHEBI:166824+CHEBI:53000+HLA-DPA1+HLA-DPB1
Organism: Homo sapiens
Identifier: complex of CHEBI:166824_CHEBI:53000_P04440_P20036

Regulation collected from pathway and interaction resources:
1. LAG3 (Lymphocyte activation gene 3 protein) inhibits CHEBI:166824+CHEBI:53000+HLA-DPA1+HLA-DPB1 [SIGNOR; PMID 35413245]